A KEGG ortholog group

## Functional classification
- KEGG Orthology (KO) > Not Included in Pathway or Brite > Unclassified: signaling and cellular processes > Signaling proteins

The ortholog described above: trem-like transcript 1 protein
KEGG ortholog K14363
Symbol: TLT1

## Genes in model organisms
- Homo sapiens (human): TREML1
- Mus musculus (house mouse): Treml1
- Rattus norvegicus (rat): Treml1

## References
- Washington AV et al. Initial characterization of TREM-like transcript (TLT)-1: a putative inhibitory receptor within the TREM cluster. Blood 100:3822-4 (2002) PMID:12393607
- Klesney-Tait J et al. The TREM receptor family and signal integration. Nat Immunol 7:1266-73 (2006) PMID:17110943
